Beneficial effects of oleate on insulin signaling by affecting the expression of PI3K signaling pathway proteins
Impact of Olive Oil Components on the Expression of Genes Related to Type 2 Diabetes Mellitus. Camelia Munteanu, et al. Nutrients. 2025 Feb;17(3). PMC11820997, F2

Beneficial effects of oleate on insulin signaling by affecting the expression of PI3K signaling pathway proteins. Oleate, a monounsaturated fatty acid, has a beneficial effect on insulin signaling by altering the PI3K signaling pathway. In a dose-dependent manner, it downregulates p85α, a regulatory subunit of PI3K, and the p85α/p110β ratio while upregulating IRS-1 (insulin receptor substrate 1) and p110β, a catalytic subunit of PI3K. Maximizing PI3K pathway activation promotes glucose metabolism and lessens insulin resistance, which increases insulin sensitivity

Candidate Homo sapiens genes, from OCR of the figure and alias matching: IRS1, PIK3R1, PIK3R2, ARHGEF7, CBFA2T2, PPP1R13B, PPP1R12C, CUX1, SART3, AKT1, AKT2, AKT3, SLC2A4, TBC1D4, PTHLH, PTH1R
